Edaravone
KEGG compound C13008

## Properties
Formula: C10H10N2O
Exact mass: 174.0793
Mol weight: 174.1992

## Comment
Same as: D01552

## Cross-references
CAS: 89-25-8
PubChem: 583397
ChEBI: 190738 31530
PDB-CCD: W1P[PDBj]
NIKKAJI: J37.341I
